Smarcal1 (MGI:MGI:1859183)
GO-CAM causal activity model. Organism: Mus musculus.

Annotated activities:
- Smarcal1 has ATP-dependent activity, acting on DNA [direct assay: PMID 10857751]